Glycolytic inhibition via 2-deoxyglucose (2DG)
2-Deoxyglucose and Beta-Hydroxybutyrate: Metabolic Agents for Seizure Control. Jong M. Rho, et al. Front Cell Neurosci. 2019;13:172. PMC6503754, F1

Glycolytic inhibition via 2-deoxyglucose (2DG). 2DG decreases glycolytic flux, reduces cell energy production and produces anti-seizure effects. Glucose (Gluc) and 2DG enter the cytoplasm via glucose transporters (GLUT3 in neurons or GLUT1 in glia). During glycolysis, glucose is first phosphorylated to glucose-6-phosphate (G-6-P), which is then converted into fructose-6-phosphate (F-6-P). F-6-P is converted into fructose-1,6-bisphosphate (FBP) and ultimately to pyruvate via multiple steps. Pyruvate is the final product of glycolysis; it enters mitochondria to participate in the tricarboxylic acid (TCA) cycle for oxidative ATP production. G-6-P also enters the pentose phosphate pathway (PPP), generating reduced nicotinamide adenine dinucleotide phosphate (NADPH) and glutathione (GSH), which attenuates cell damage caused by reactive oxygen species (ROS). In addition, GSH may have antiseizure properties. Once inside the cell, 2DG is phosphorylated to 2DG-6-P, which cannot be further metabolized. 2DG-6-P is trapped and accumulates in the cell, competitively inhibiting phosphoglucose isomerase (PGI, primary effect) and hexokinase (HK), limiting the conversion of G-6-P to F-6-P and glucose to G-6-P, two of the rate-limiting steps in glycolysis. Increased FBP (e.g., by exogenous administration) may also enhance PPP activity and produce an antiseizure effect (plus sign). The chemical structures of glucose and 2DG are indicated at the top of the figure. Modified from , with permission from Epilepsia Open.
